RHEA:51228: 17alpha-ethynylestradiol + 3'-phosphoadenylyl sulfate = 17alpha-ethynylestradiol 3-sulfate + adenosine 3',5'-bisphosphate + H(+)

Left side:
- 17alpha-ethynylestradiol [17α-ethynylestradiol]: CHEBI:4903; formula C20H24O2, charge 0; SMILES C#C[C@]1(O)CC[C@H]2[C@@H]3CCc4cc(O)ccc4[C@H]3CC[C@@]21C
- 3'-phosphoadenylyl sulfate [3'-phosphonato-5'-adenylyl sulfate(4−)]: CHEBI:58339; formula C10H11N5O13P2S, charge -4; SMILES Nc1ncnc2c1ncn2[C@@H]1O[C@H](COP(=O)([O-])OS(=O)(=O)[O-])[C@@H](OP(=O)([O-])[O-])[C@H]1O
Right side:
- 17alpha-ethynylestradiol 3-sulfate [17α-ethynylestradiol 3-sulfate(1−)]: CHEBI:133978; formula C20H23O5S, charge -1; SMILES C#C[C@]1(O)CC[C@H]2[C@@H]3CCc4cc(OS(=O)(=O)[O-])ccc4[C@H]3CC[C@@]21C
- adenosine 3',5'-bisphosphate [adenosine 3',5'-bismonophosphate(4−)]: CHEBI:58343; formula C10H11N5O10P2, charge -4; SMILES Nc1ncnc2c1ncn2[C@@H]1O[C@H](COP(=O)([O-])[O-])[C@@H](OP(=O)([O-])[O-])[C@H]1O
- H(+) [hydron]: CHEBI:15378; formula H, charge 1; SMILES [H+]
Reaction SMILES (left to right): [H][C@@]12CC[C@@](O)(C#C)[C@@]1(C)CC[C@]1([H])C3=C(C=C(O)C=C3)CC[C@@]21[H].NC1=NC=NC2=C1N=CN2[C@@H]1O[C@H](COP(=O)([O-])OS(=O)(=O)[O-])[C@@H](OP(=O)([O-])[O-])[C@H]1O>>[H][C@@]12CC[C@@](O)(C#C)[C@@]1(C)CC[C@]1([H])C3=C(C=C(OS(=O)(=O)[O-])C=C3)CC[C@@]21[H].NC1=NC=NC2=C1N=CN2[C@@H]1O[C@H](COP(=O)([O-])[O-])[C@@H](OP(=O)([O-])[O-])[C@H]1O.[H+]
Status: approved, chemically balanced.

Literature: PMID:15483193
